OptFlux repository model iAK692: D-Fructose exchange
Organism: an organism that the file does not name
2 reactions.

1. D-fructose transport via diffusion (extracellular to periplasm) (FRUtex)
   D-fructose [cytosol] ⇌ D-fructose [extra_organism] Closed in the default model.

Boundary reactions, extra_organism, closed by default: D-fructose.